Isopentenyl diphosphate biosynthesis via DXP pathway in Saccharopolyspora erythraea (strain ATCC 11635 / DSM 40517 / JCM 4748 / NBRC 13426 / NCIMB 8594 / NRRL 2338)

Class: Isoprenoid biosynthesis

Sub-pathway: isopentenyl diphosphate from 1-deoxy-D-xylulose 5-phosphate
Step 2 of 6: 2-C-methyl-D-erythritol 4-phosphate cytidylyltransferase, gene ispD (SACE_0439), UniProt A4F6W3, EC 2.7.7.60
  2-C-methyl-D-erythritol 4-phosphate + CTP + H(+) = 4-CDP-2-C-methyl-D-erythritol + diphosphate [RHEA:13429]
  Evidence for the pathway: by sequence model
Step 3 of 6: 4-diphosphocytidyl-2-C-methyl-D-erythritol kinase, gene ispE (SACE_0807), UniProt A4F7X3, EC 2.7.1.148
  4-CDP-2-C-methyl-D-erythritol + ATP = 4-CDP-2-C-methyl-D-erythritol 2-phosphate + ADP + H(+) [RHEA:18437]
  Evidence for the pathway: by sequence model
